Senecivernine
KEGG compound C10393
Also called: 21-Norsenecionan-11,16-dione, 12-hydroxy-14-methyl-, (12zeta,13zeta)-

Properties:
  Formula: C18H25NO5
  Exact mass: 335.1733
  Mol weight: 335.39

Classification:
  Phytochemical compounds > Alkaloids > Alkaloids derived from ornithine > Pyrrolizidine alkaloids

Cross-references:
  CAS: 72755-25-0
  PubChem: 12579
  KNApSAcK: C00002118
  NIKKAJI: J459.211E
